# YBX1
Type: protein
Organism: Homo sapiens
Identifier: P67809
Protein name: Y-box-binding protein 1

Curated causal relations that act on it:
1. MECP2 (Methyl-CpG-binding protein 2) up-regulates the activity of YBX1 by binding.
  Evidence (PMID 16251272): In this study, we show that MeCP2 interacts with the RNA-binding protein Y box-binding protein 1 and regulates splicing of reporter minigenes. Importantly, we found aberrant alternative splicing patterns in a mouse model of RTT. Thus, we uncovered a previously uncharacterized function of MeCP2 that involves regulation of splicing, in addition to its role as a transcriptional repressor.
2. AKT (protein family: AKT1, AKT2, AKT3) up-regulates YBX1 by phosphorylation at Ser102 (NPRKYLRsVGDGETV).
  Evidence (PMID 19036157; Homo sapiens, breast cancer cell): Phosphorylation of yb-1 at the serine 102 residue is required for transcriptional activation of growth-enhancing genes, such as egfr. Herein, we illustrate that activated akt binds to and phosphorylates the yb-1 cold shock domain at ser102
3. AKT1 (RAC-alpha serine/threonine-protein kinase) up-regulates YBX1 by phosphorylation at Ser102 (NPRKYLRsVGDGETV).
  Evidence (PMID 15806160; Homo sapiens, breast cancer cell): Phosphorylation of yb-1 at the serine 102 residue is required for transcriptional activation of growth-enhancing genes, such as egfr. Herein, we illustrate that activated akt binds to and phosphorylates the yb-1 cold shock domain at ser102
  Evidence (PMID 19036157; Homo sapiens, breast cancer cell): Phosphorylation of yb-1 at the serine 102 residue is required for transcriptional activation of growth-enhancing genes, such as egfr. Herein, we illustrate that activated akt binds to and phosphorylates the yb-1 cold shock domain at ser102
4. MAPK1 (Mitogen-activated protein kinase 1) up-regulates the activity of YBX1 by phosphorylation.
  Evidence (PMID 19036157; Homo sapiens): ERK2 may also directly phosphorylate YB-1 and therefore promotes its ability to transactivate target genes.
5. PLK1 (Serine/threonine-protein kinase PLK1) up-regulates the quantity of YBX1 by phosphorylation at Ser174 (SGEKNEGsESAPEGQ), Ser176 (EKNEGSEsAPEGQAQ).
  Evidence (PMID 36805592; Homo sapiens): Here we identify that PLK1 inhibition can induce apoptosis and DNA damage of GSCs, we have also delineat the possible underlying molecular mechanisms: PLK1 interacts with YBX1 and directly phosphorylates serine 174 and serine 176 of YBX1. Inhibition of PLK1 reduces the phosphorylation level of YBX1, and decreased phosphorylation of YBX1 prevents its nuclear translocation, thereby inducing apoptosis and DNA damage of GSCs.
6. PRKDC (DNA-dependent protein kinase catalytic subunit) up-regulates the activity of YBX1 by phosphorylation at Thr89 (EDVFVHQtAIKKNNP).
  Evidence (PMID 36475703; Homo sapiens, HEK-293 cell): The DNA-PK subunits and YB-1 phosphorylated at T89 were found colocalized suggesting their in vivo interaction.DNA-PK directly phosphorylates YB-1 and, this way, modulates YB-1 function. Point mutation of YB-1 at this residue abrogated the translocation of YB-1 into the nucleus.
7. RPS6K (protein family: RPS6KA5, RPS6KA4, RPS6KA3, RPS6KA2, RPS6KA1) up-regulates YBX1 by phosphorylation at Ser102 (NPRKYLRsVGDGETV).
  Evidence (PMID 19036157; Homo sapiens, breast cancer cell): We therefore conclude that rsk1/rsk2 are novel activators of yb-1, able to phosphorylate the serine 102 residue.
8. RPS6KA1 (Ribosomal protein S6 kinase alpha-1) up-regulates YBX1 by phosphorylation at Ser102 (NPRKYLRsVGDGETV).
  Evidence (PMID 19036157; Homo sapiens, breast cancer cell): We therefore conclude that rsk1/rsk2 are novel activators of yb-1, able to phosphorylate the serine 102 residue.
9. RPS6KA3 (Ribosomal protein S6 kinase alpha-3) up-regulates YBX1 by phosphorylation at Ser102 (NPRKYLRsVGDGETV).
  Evidence (PMID 19036157; Homo sapiens, breast cancer cell): We therefore conclude that rsk1/rsk2 are novel activators of yb-1, able to phosphorylate the serine 102 residue.
10. FBXO33 (F-box only protein 33) destabilizes YBX1 by binding.
  Evidence (PMID 16797541; Homo sapiens, HEK-293 cell): Here we identify FBX33 as a component of an SCF E3-ubiquitin ligase that targets the multifunctional regulator Y-box binding protein 1 (YB-1)/dbpB/p50 for polyubiquitination and destruction by the proteasome. By targeting YB-1 for proteasomal degradation, FBX33 negatively interferes with YB-1 mediated functions. FBX33 recruits Skp-1/Cul1 to YB-1
11. SCF-betaTRCP (complex: SKP1, CUL1, BTRC) destabilizes YBX1 by polyubiquitination.
  Evidence (PMID 16797541; Homo sapiens, HEK-293 cell): Here we identify FBX33 as a component of an SCF E3-ubiquitin ligase that targets the multifunctional regulator Y-box binding protein 1 (YB-1)/dbpB/p50 for polyubiquitination and destruction by the proteasome. By targeting YB-1 for proteasomal degradation, FBX33 negatively interferes with YB-1 mediated functions. FBX33 recruits Skp-1/Cul1 to YB-1
12. RBBP6 (E3 ubiquitin-protein ligase RBBP6) destabilizes YBX1 by ubiquitination.
  Evidence (PMID 18851979; Homo sapiens): RBBP6 interacts with multifunctional protein YB-1 through its RING finger domain, leading to ubiquitination and proteosomal degradation of YB-1
13. SIAH1 (E3 ubiquitin-protein ligase SIAH1) destabilizes YBX1 by ubiquitination at Lys304 (PQDGKETkAADPPAE).
  Evidence (PMID 35273154; Homo sapiens): Here, we identified that SIAH1 which was downregulated in chemoresistant EOC samples and cell lines functioned as novel E3 ligases to trigger degradation of YBX-1 at cytoplasm by RING finger domain. SIAH1 ubiquitinated YBX-1 at its K304 through the RING domain.